Muscarinic Antagonists
organism not stated, Comparative Toxicogenomics Database, MeSH D018727

Interactions in context:
- [Muscarinic Antagonists binds to and results in decreased activity of CHRM1 protein] which results in decreased susceptibility to Organophosphorus Compounds (PMID 10513339)
- [Muscarinic Antagonists binds to and results in decreased activity of CHRM2 protein] which results in increased susceptibility to Organophosphorus Compounds (PMID 10513339)
